EC 1.5.1.3: dihydrofolate reductase (BRENDA) (part 10 of 34)
Reaction: 5,6,7,8-tetrahydrofolate + NADP+ = 7,8-dihydrofolate + NADPH + H+

Inhibitors (-) (continued):
- 6-ethyl-5-[3-(3,4,5-trimethoxyphenyl)prop-1-yn-1-yl]pyrimidine-2,4-diamine; Bacillus anthracis [Beierlein 2010]
- 6-ethyl-5-[3-(4-methoxybiphenyl-3-yl)prop-1-yn-1-yl]pyrimidine-2,4-diamine; Bacillus anthracis [Beierlein 2010]
- 6-ethyl-5-[3-[2-methoxy-5-(pyridin-4-yl)phenyl]prop-1-yn-1-yl]pyrimidine-2,4-diamine; Homo sapiens, Klebsiella pneumoniae [Lamb 2014]
- 6-ethyl-5-[3-[3-(isoquinolin-5-yl)-5-methoxyphenyl]but-1-yn-1-yl]pyrimidine-2,4-diamine; Candida albicans, [Candida] glabrata [Paulsen 2013]
- 6-ethyl-5-[3-[3-(isoquinolin-5-yl)-5-methoxyphenyl]prop-1-yn-1-yl]pyrimidine-2,4-diamine; Candida albicans, [Candida] glabrata [Paulsen 2013]
- 6-ethyl-5-[3-[3-methoxy-5-(morpholin-4-yl)phenyl]but-1-yn-1-yl]pyrimidine-2,4-diamine; Candida albicans, [Candida] glabrata [Paulsen 2013]
- 6-ethyl-5-[3-[3-methoxy-5-(pyridin-4-yl)phenyl]but-1-yn-1-yl]pyrimidine-2,4-diamine; Candida albicans, [Candida] glabrata, Homo sapiens [Paulsen 2013, Lamb 2014]
- 6-ethyl-5-[3-[3-methoxy-5-(pyridin-4-yl)phenyl]but-1-yn-1-yl]pyrimidine-2,4-diamine (active site binding structure, overview); Klebsiella pneumoniae [Lamb 2014]
- 6-ethyl-5-[3-[3-methoxy-5-(pyrimidin-5-yl)phenyl]prop-1-yn-1-yl]pyrimidine-2,4-diamine; Homo sapiens [Lamb 2014]
- 6-ethyl-5-[3-[3-methoxy-5-(pyrimidin-5-yl)phenyl]prop-1-yn-1-yl]pyrimidine-2,4-diamine (active site binding structure, overview); Klebsiella pneumoniae [Lamb 2014]
- 6-ethyl-5-phenylpyrimidine-2,4-diamine (analogue of pyrimethamine lacking the 4-Cl group, effectively inhibits both wild-type and pyrimethamine-resistant mutant S58R/S117N); Plasmodium vivax [Kongsaeree 2005]
- 6-methoxy-5-[(E)-[(4-methylphenyl)methylidene]amino]-N~4~-phenylpyrimidine-2,4-diamine; Homo sapiens [Garro Martinez 2017]
- 6-methoxy-N~4~-phenyl-5-[(E)-[(pyridin-4-yl)methylidene]amino]pyrimidine-2,4-diamine; Homo sapiens [Garro Martinez 2017]
- 6-methoxy-N~4~-phenyl-5-[(E)-[[4-(trifluoromethyl)phenyl]methylidene]amino]pyrimidine-2,4-diamine; Homo sapiens [Garro Martinez 2017]
- 6-methyl-5-[3-(3,4,5-trimethoxyphenyl)but-1-yn-1-yl]pyrimidine-2,4-diamine; [Candida] glabrata, Homo sapiens, Cryptosporidium hominis, Staphylococcus aureus, Bacillus anthracis [Liu 2009, Bolstad 2008, Frey 2009, Beierlein 2010]
- 6-methyl-5-[3-(3,4,5-trimethoxyphenyl)pent-1-yn-1-yl]pyrimidine-2,4-diamine; Staphylococcus aureus, Bacillus anthracis [Frey 2009, Beierlein 2010]
- 6-methyl-5-[3-(3,4,5-trimethoxyphenyl)prop-1-yn-1-yl]pyrimidine-2,4-diamine; [Candida] glabrata, Homo sapiens, Bacillus anthracis [Liu 2009, Beierlein 2010]
- 6-methyl-5-[3-methyl-3-(3,4,5-trimethoxyphenyl)but-1-yn-1-yl]pyrimidine-2,4-diamine; Staphylococcus aureus, Candida albicans, [Candida] glabrata, Bacillus anthracis [Frey 2009, Paulsen 2013, Beierlein 2010]
- 6-p-tolyloxy-quinazoline-2,4-diamine (IC50: 190 nM, 0.03 mM 7,8-dihydrofolate); Escherichia coli [Zolli-Juran 2003]
- 6-p-tolylsulfanyl-quinazoline-2,4-diamine (IC50: 310 nM, 0.03 mM 7,8-dihydrofolate); Escherichia coli [Zolli-Juran 2003]
- 7,8-dihydrofolate (substrate inhibition at concentration above 0.008 mM for native enzyme and at concentration above 0.001 mM for the recombinant enzyme); Human gammaherpesvirus 8 [Cinquina 2000]
- 7-[(4-aminophenyl)methyl]-7H-pyrrolo[3,2-f]quinazoline-1,3-diamine (NSC309401, AMPQD, a substrate analogue with the quinazoline-1, 3-diamine group, tight-binding inhibitor, complete inhibition at 1 mM, competitive inhibition of dihydrofolate binding. Potently inhibits the enzyme by competitive displacement of the substrate dihydrofolic acid, uncompetitive inhibition versus NADPH, the inhibitor has a markedly increased affinity for the NADPH-bound form of the enzyme. The mode of binding of the inhibitor to the enzyme-NADPH binary complex conforms to the slow-onset, tight-binding model); Escherichia coli [Srinivasan 2015b]
- 7-[3-[(2,4-diamino-5-methylpyrido[2,3-d]pyrimidin-6-yl)methyl]-4-methoxyphenyl]hept-6-ynoic acid (50% inhibition of growth in culture at 0.000027 mM); Bacillus cereus [Joska 2006]
- 7-[5-[(2,4-diaminopyrimidin-5-yl)methyl]-2,3-dimethoxyphenyl]hept-6-ynoic acid (ratio of IC50 values human/Trypanosoma enzyme is 49); Homo sapiens, Trypanosoma cruzi [Schormann 2008]
- 7-methyl-5,6,7,8-tetrahydro-quinazoline-2,4-diamine (IC50: 0.011 nM, 0.03 mM 7,8-dihydrofolate); Escherichia coli [Zolli-Juran 2003]
- 7H-pyrrolo(3,2-f)quinazoline-1,3-diamine (NSC339578); Escherichia coli [Srinivasan 2015b]
- 7H-pyrrolo[3,2-f]quinazoline-1,3-diamine (PQD, the lack of (4-aminophenyl)-methyl group at position 7 abolishes the slow-onset of inhibition); Escherichia coli [Srinivasan 2015b]
- [(5,7-diaminopyrimido[4,5-d]pyrimidin-2-yl)(1-[tricyclo[4.4.0.02,5]deca-1(10),2(5),6,8-tetraen-8-yl]ethyl)amino]acetic acid; Escherichia coli, Homo sapiens [Banjanac 2009]
- [amino-(4-[[(amino-thioureido-methyl)-amino]-methyl]-2,5-dimethyl-benzylamino)-methyl]-thiourea (IC50: 109 nM, 0.03 mM 7,8-dihydrofolate); Escherichia coli [Zolli-Juran 2003]
- aminopterin; Crithidia fasciculata, Enterococcus faecalis, Escherichia coli, Tequatrovirus T4, Glycine max, Daucus carota, Homo sapiens, Rattus norvegicus, Gallus gallus, Human gammaherpesvirus 8, Brugia malayi, Wuchereria bancrofti [Iwai 1981, Blakley 1961, Poe 1979, Erickson 1973, Reddy 1976, Toth 1987, Jarabak 1971, Johnson 1982, Kaufman 1966, Cinquina 2000, Tobias 2018]
- aminopterin (a folate analogue that is recognized as folate competitor, used as chemotherapeutic agent in cancer and autoimmune diseases); Schistosoma mansoni [Serrao 2017]
- AR-101 (i.e. 5-[(2R)-2-cyclopropyl-7,8-dimethoxy-2H-chromene-5-ylmethyl]pyrimidine-2,4-diamine, binding structure from crystal structure, the cyclopropyl-dimethoxychromene moiety interacts with the conserved residues Leu28, Val31, Ile50 and Leu54 forming a hydrophobic pocket in the enzyme); Staphylococcus aureus [Oefner 2009]
- Ar-102 (i.e. 5-[(2S)-2-cyclopropyl-7,8-dimethoxy-2H-chromene-5-ylmethyl]pyrimidine-2,4-diamine, binding structure from crystal structure, the cyclopropyl-dimethoxychromene moiety interacts with the conserved residues Leu28, Val31, Ile50 and Leu54 forming a hydrophobic pocket in the enzyme); Staphylococcus aureus [Oefner 2009]
- atherospermidine (competitive inhibition); Leishmania braziliensis, Leishmania panamensis, Trypanosoma cruzi [Osorio 2013]
- Ba2+; Escherichia coli [Baccanari 1975]
- BAL0030543 (a dihydrophthalazine inhibitor with antibacterial activity, overview); Staphylococcus aureus, Streptococcus mitis, Streptococcus pneumoniae [Bowker 2009]
- BAL0030544 (a dihydrophthalazine inhibitor with antibacterial activity, overview); Staphylococcus aureus, Streptococcus mitis, Streptococcus pneumoniae [Bowker 2009]
- BAL0030545 (a dihydrophthalazine inhibitor with antibacterial activity, overview); Staphylococcus aureus, Streptococcus mitis, Streptococcus pneumoniae [Bowker 2009]
- benzaldehyde semicarbazone; Plasmodium falciparum [Adane 2008]
- Bromoacetate; Mus musculus [Fan 1980]
- Ca2+; Escherichia coli [Baccanari 1975]
- Ca2+ (recombinant enzyme, above 20 mM); Thermotoga maritima [Wilquet 1998]
- chaotrophes (e.g. guanidine-HCl); Rattus norvegicus [Johnson 1982]
- chaotrophes (e.g. guanidine-HCl; formamide; urea); Crithidia fasciculata [Oe 1983, Iwai 1981]
- chlorocycloguanil; Plasmodium falciparum [Adane 2008]
- Chloroquine; Plasmodium falciparum [Adane 2009]
- Chloroquine (mean 50% inhibitory concentration 74.94 ng/ml in dihydrofolated reductase wild-type from five isolates of Plasmodium malariae collected from five countries in Asia and Africa); Plasmodium malariae [Tanomsing 2007]
- citrate (in acid pH range: inhibitor of reduction of 7,8-dihydrofolate but not folate); Gallus gallus [Kaufman 1966]
- Cl-; Escherichia coli, Tequatrovirus T4 [Erickson 1973]
- ClO4-; Escherichia coli, Tequatrovirus T4 [Erickson 1973]
- clociguanil; Plasmodium vivax [ONeil 2007]
- Cs+; Escherichia coli [Baccanari 1975]
- Cs+ (activation of mutant type enzyme at 0.2 mM, decrease of wild-type enzyme activity above 0.1 mM); Enterococcus faecium [Nixon 1968]
- cycloguanil; Plasmodium falciparum, Plasmodium vivax, Trypanosoma brucei, Plasmodium knowlesi [Japrung 2005, Kamchonwongpaisan 2007, ONeil 2007, Vanichtanankul 2011, Ittarat 2018]
- cycloguanil (CYC, the known inhibitor of Plasmodial and Trypanosomal DHFR-TS enzymes is also as an inhibitor of TbPTR1); Trypanosoma brucei brucei [Tassone 2021]
- cycloguanil (an antifolate enzyme inhibitor used in treatment of malaria); Plasmodium falciparum [Adane 2009]
- cycloguanil (and prodrug proguanil); Plasmodium falciparum [Adane 2008]
- cycloguanil (low inhibition); Brugia malayi [Perez-Abraham 2016]
- cycloguanil (wild-type and mutant); Plasmodium vivax [Tahar 2001]
- cycloguanil (wild-type and several Ser108 mutant enzymes); Plasmodium falciparum [Sirawaraporn 1997]
- Dansyl chloride; Lacticaseibacillus casei [Freisheim 1984]
- deoxytubulosine; Lactobacillus leichmannii [Rao 2000]
- deoxytubulosine (beta-carboline-benzoquinolizidine plant alkaloid derived from Alangium lamarckii, linear, non-competitive); Lactobacillus leichmannii [Rao 1999]
- Diaminobutane (12 mM); Escherichia coli [Baccanari 1975]
- Diaminopentane (12 mM); Escherichia coli [Baccanari 1975]
- Dichloromethotrexate; Homo sapiens [Jarabak 1971]
- diethyldicarbonate; Enterococcus faecium, Escherichia coli, Lacticaseibacillus casei, Mus musculus [Freisheim 1984, Fan 1980]
- dihydrofolic acid; Pneumocystis carinii [Cody 2013]
- DMSO (irreversibly impairs the enzymatic activity at 30% v/v); Mus musculus [Lim 2014]
- epicatechin gallate; Homo sapiens [Chazarra 2010]
- epicatechin-3-O-gallate; Homo sapiens [Sanchez-del-Campo 2009]
- epigallocatechin gallate; Homo sapiens [Chazarra 2010]
- epigallocatechin gallate bisubstrate inhibitor, binds both on substrate and cofactor site of dihydrofolate reductase. Detailed study on kinetics; Escherichia coli [Spina 2008]
- epigallocatechin-3-gallate (IC50 value around 0.1 mM); Danio rerio, Homo sapiens [Kao 2008]
- epigallocatechin-3-O-gallate; Homo sapiens [Sanchez-del-Campo 2009]
- ethyl 4-(5-[(2,4-diamino-6-quinazolinyl)methyl]amino-2-methoxyphenoxy) butanoate; Homo sapiens, Trypanosoma cruzi [Schormann 2010]
- ethyl 4-[3-[(2,4-diamino-5-methylpyrido[2,3-d]pyrimidin-6-yl)methyl]-4-methoxyphenoxy]butanoate (50% inhibition of growth in culture at 0.00088 mM); Bacillus cereus [Joska 2006]
- ethyl 5-[3-[(2,4-diamino-5-methylpyrido[2,3-d]pyrimidin-6-yl)methyl]-4-methoxyphenoxy]pentanoate (50% inhibition of growth in culture at 0.00035 mM); Bacillus cereus [Joska 2006]
- ethyl 6-[3-[(2,4-diamino-5-methylpyrido[2,3-d]pyrimidin-6-yl)methyl]-4-methoxyphenoxy]hexanoate (50% inhibition of growth in culture at 0.00185 mM); Bacillus cereus [Joska 2006]
- ethylenediamine (12 mM); Escherichia coli [Baccanari 1975]
- F-; Escherichia coli, Tequatrovirus T4 [Erickson 1973]
- FdUMP; Cryptosporidium hominis [Kumar 2014]
- folate; Crithidia fasciculata, Enterococcus faecalis, Escherichia coli, Glycine max, Saccharomyces cerevisiae, Tetradesmus obliquus, Homo sapiens [Oe 1983, Blakley 1961, Poe 1979, Ratnam 1987, Nagelschmidt 1972, Bachmann 1987, Jarabak 1971]
- folate (NADPH stabilizes against intracellular inactivation via folate); Lacticaseibacillus casei [Dann 1972]
- folate (at 0.1 mM); Crithidia fasciculata, Strigomonas oncopelti [Gutteridge 1969]
- folate (substrate inhibition, IC50 value around 0.02 mM); Danio rerio, Homo sapiens [Kao 2008]
- folic acid (use in yeast protein fragment complementation assay system to prevent endogenous dihydrofolate reductase activity); Saccharomyces cerevisiae [Shibasaki 2008]
- grape seed extract (grape seed extract inhibits the dihydrofolate reductase activity and growth of Staphylococcus aureus. The grape seed extract-induced growth inhibition is reversed by adding, tetrahydrofolate, 5,10-methylenetetrahydrofolate or methionine to the medium); Staphylococcus aureus [Kao 2010]
- Guanidine-HCl (above 0.25 M); Rattus norvegicus [Johnson 1982]
- Guanidine-HCl (recombinant enzyme, 0.5 M); Thermotoga maritima [Wilquet 1998]
- hydrochlorothiazide (sulfonamide diuretic, able to bind to DHFR); Escherichia coli [Kaur 2020]
- iclaprim (binding structure from crystal structure); Staphylococcus aureus [Oefner 2009]
- indapamide (sulfonamide diuretic, able to bind to DHFR); Escherichia coli [Kaur 2020]
- iodoacetamide; Saccharomyces cerevisiae [Nagelschmidt 1972]
- iodoacetamide (under high salt condition); Mus musculus [Fan 1980]
- isomoschatoline (competitive inhibition); Leishmania braziliensis, Leishmania panamensis, Trypanosoma cruzi [Osorio 2013]
- isoniazid (acyclic 4R isonicotinoyl-NADP adduct binds to enzyme); Mycobacterium tuberculosis [Argyrou 2006]
- K+; Escherichia coli, Crithidia fasciculata, Glycine max, Candida albicans [Poe 1972, Iwai 1981, Baccanari 1975, Ratnam 1987, Baccanari 1989]
- K+ (activation of mutant type enzyme at 0.2 mM, decrease of wild-type enzyme activity above 0.1 mM); Enterococcus faecium [Nixon 1968]
- KCl (recombinant enzyme, concentration above 0.1 M); Pneumocystis carinii [Delves 1993]
- L-erythro-biopterin; Crithidia fasciculata [Oe 1983]
- L-tryptophyl-L-tyrosyl-L-tyrosine (development of a tri-peptide inhibitor using a structure-based drug design approach, docking studies and molecular dynamics, overview); Mycobacterium tuberculosis [Kumar 2010]
- lamotrigine; Escherichia coli [Srinivasan 2015a]
- Li+; Escherichia coli [Baccanari 1975]
- Li+ (activation of mutant type enzyme at 0.2 mM, decrease of wild-type enzyme activity above 0.1 mM); Enterococcus faecium [Nixon 1968]
- liriodenine (competitive inhibition); Leishmania braziliensis, Leishmania panamensis, Trypanosoma cruzi [Osorio 2013]
- melosmine (competitive inhibition); Leishmania braziliensis, Leishmania panamensis, Trypanosoma cruzi [Osorio 2013]
- Mercuric chloride; Bos taurus [Peterson 1975]
- methasquin; Mus musculus [Haber 1981]
- methopterin; Mus musculus, Enterococcus faecium [Gauldie 1972, Nixon 1968, D'Souza 1972]
- methotrexate; Bacteria, Escherichia coli, Gallus gallus, Homo sapiens, Lacticaseibacillus casei, Mus musculus, Bos taurus, Crithidia fasciculata, Sus scrofa, Tequatrovirus T4, Cricetulus sp., Enterococcus faecalis, Mammalia, Strigomonas oncopelti, Salmonella enterica subsp. enterica serovar Typhimurium, Glycine max, Saccharomyces cerevisiae, Candida albicans, Burkholderia cepacia, Neisseria gonorrhoeae, Mycolicibacterium phlei, Tetradesmus obliquus, Daucus carota, Cricetulus griseus, Rattus norvegicus, Pneumocystis carinii, Trypanosoma brucei, Human gammaherpesvirus 8, Leishmania major, Bacillus anthracis, Toxoplasma gondii, Babesia gibsoni, Pneumocystis jirovecii, Plasmodium falciparum, Mycobacterium tuberculosis, Cryptosporidium hominis, Thermotoga maritima, Brugia malayi, Wuchereria bancrofti [Kraut 1987, Freisheim 1984, Roth 1983, Dann 1972, Chello 1972, Gauldie 1972, Huennekens 1976, Poe 1972, Gutteridge 1969, Oe 1983, Iwai 1981, Poe 1979, Erickson 1973, Joyner 1984, Ratnam 1987, Reddy 1976, Nagelschmidt 1972, Baccanari 1989, Burns 1989, Baccanari 1984, Al-Rubeai 1986, Bachmann 1987, Toth 1987, Gupta 1977a, Haenggi 1974]

References:
[Kraut 1987] Kraut, J.; Matthews, D.A. Dihydrofolate reductase (1987), Biol. Macromol. and Assem. (Junak, F. , McPherson, eds. ), 3, 1-71.
[Freisheim 1984] Freisheim, J.H.; Matthews, D.A. The comparative biochemistry of dihydrofolate reductase (1984), Folate Antagonists Ther. Agents (Sirotnak, F. M. , ed. ), 1, 69-131.
[Roth 1983] Roth, B.; Bliss, E.; Beddell, C.R. Inhibitors of dihydrofolate reductase (1983), Top. Mol. Struct. Biol., 3, 363-393.
[Dann 1972] Dann, J.G.; Harding, N.G.L.; Newbold, P.C.H.; Whiteley, J.M. Single-step purification of dihydrofolate reductases on pteridine matrices (1972), Biochem. J., 127, 28P-29P.
[Chello 1972] Chello, P.L.; Cashmore, A.R.; Jacobs, S.A.; Bertino, J.R. Improved purification of tetrahydrofolate dehydrogenase from L1210 leukemia by affinity chromatography (1972), Biochim. Biophys. Acta, 268, 30-34.
[Gauldie 1972] Gauldie, J.; Hillicoat, B.L. Purification of tetrahydrofolate dehydrogenase by affinity chromatography (1972), Biochim. Biophys. Acta, 268, 35-40.
[Huennekens 1976] Huennekens, F.M.; Vitols, K.S.; Whiteley, J.M.; Neef, V.G. Dihydrofolate reductase (1976), Methods Cancer Res., 13, 199-225.
[Poe 1972] Poe, M.; Greenfield, N.J.; Hirshfield, J.M.; Williams, M.N.; Hoogsteen, K. Dihydrofolate reductase. Purification and characterization of the enzyme from an amethopterin-resistant mutant of Escherichia coli (1972), Biochemistry, 11, 1023-1030.
[Gutteridge 1969] Gutteridge, W.E.; McCormack, J.J.; Jaffee, J.J. Presence and properties of dihydrofolate reductases within the genus Crithidia (1969), Biochim. Biophys. Acta, 178, 453-458.
[Oe 1983] Oe, H.; Kohashi, M.; Iwai, K. The occurence and properties of pteridine reductase: dihydrofolate reductase in Crithidia fasciculata (1983), Agric. Biol. Chem., 47, 251-258.
[Iwai 1981] Iwai, K.; Kohashi, M.; Oe, H. Purification and properties of dihydrofolate reductase from Crithidia fasciculata (1981), Agric. Biol. Chem., 45, 113-120.
[Nixon 1968] Nixon, P.F.; Blakley, R.J. Dihydrofolate reductase of Streptococcus faecium. II. Purification and some properties of two dihydrofolate reductases from the amethopterin-resistant mutant Streptococcus faecium var. durans strain A (1968), J. Biol. Chem., 243, 4722-4731.
[D'Souza 1972] D'Souza, L.; Warwick, P.E.; Freisheim, J.H. Purification and properties of dihydrofolate reductase from an amethopterin-resistant strain of Streptococcus faecium (1972), Biochemistry, 11, 1528-1534.
[Blakley 1961] Blakley, R.L.; McDougall, B.M. Dihydrofolic reductase from Streptococcus faecalis R (1961), J. Biol. Chem., 236, 1163-1167.
[Baccanari 1975] Baccanari, D.; Phillips, A.; Smith, S.; Sinski, D.; Burchall, J. Purification and properties of Escherichia coli dihydrofolate reductase (1975), Biochemistry, 14, 5267-5273.
[Poe 1979] Poe, M.; Breeze, A.S.; Wu, J.K.; Short, C.R.; Hoogsteen, K. Dihydrofolate reductase from trimethoprim-resistant Escherichia coli MB 3746 and MB 3747. Purification, amino acid composition, and some kinetic properties (1979), J. Biol. Chem., 254, 1799-1805.
[Erickson 1973] Erickson, J.S.; Mathews, C.K. Dihydrofolate reductases of Escherichia coli and bacteriophage Tr. A spectrofluorometric study (1973), Biochemistry, 12, 372-380.
[Joyner 1984] Joyner, S.S.; Fling, M.E.; Stone, D.; Baccanari, D.P. Characterization of an R-plasmid dihydrofolate reductase with a monomeric structure (1984), J. Biol. Chem., 259, 5851-5856.
[Ratnam 1987] Ratnam, S.; Delcamp, T.J.; Hynes, J.B.; Freisheim, J.H. Purification and characterization of dihydrofolate reductase from soybean seedlings (1987), Arch. Biochem. Biophys., 255, 279-289.
[Reddy 1976] Reddy, V.A.; Rao, N.A. Dihydrofolate reductase from soybean seedlings. Characterization of the enzyme purified by affinity chromatography (1976), Arch. Biochem. Biophys., 174, 675-683.
[Nagelschmidt 1972] Nagelschmidt, M.; Jaenicke, L. Dihydrofolate reductase from bakers yeast. Purification and properties (1972), Hoppe-Seyler's Z. Physiol. Chem., 353, 773-781.
[Baccanari 1989] Baccanari, D.P.; Tansik, R.L.; Joyner, S.S.; Fling, M.E.; Smith, P.L. Characterization of Candida albicans dihydrofolate reductase (1989), J. Biol. Chem., 264, 1100-1107.
[Burns 1989] Burns, J.L.; Lien, D.M.; Hedin, L.A. Isolation and characterization of dihydrofolate reductase from trimethoprim-susceptible and trimethoprim-resistant Pseudomonas cepacia (1989), Antimicrob. Agents Chemother., 33, 1247-1251.
[Baccanari 1984] Baccanari, D.P.; Tansik, R.L.; Paterson, S.J.; Stone, D. Characterization and amino acid sequence of Neisseria gonorrhoeae dihydrofolate reductase (1984), J. Biol. Chem., 259, 12291-12298.
[Al-Rubeai 1986] Al-Rubeai, M.; Dale, J.W. Purification and characterization of dihydrofolate reductase from Mycobacterium phlei (1986), Biochem. J., 235, 301-303.
[Bachmann 1987] Bachmann, B.; Follmann, H. Deoxyribonucleotide biosynthesis in green algae: characterization of thymidylate synthase-dihydrofolate reductase in Scenedesmus obliquus (1987), Arch. Biochem. Biophys., 256, 244-252.
[Toth 1987] Toth, I.; Lazar, G.; Goodman, H.M. Purification and immunochemical charaterization of a dihydrofolate reductase-thymidylate synthase enzyme complex from wild-carrot cells (1987), EMBO J., 6, 1853-1858.
[Gupta 1977a] Gupta, R.S.; Flintoff, W.F.; Siminovitch, L. Purification and properties of dihydrofolate reductase from methotrexate-sensitive and methotrexate-resistant Chinese hamster ovary cells (1977), Can. J. Biochem., 55, 445-452.
[Haenggi 1974] Haenggi, U.J.; Littlefield, J.W. Isolation and characterization of the multiple forms of dihydrofolate reductase from methotrexate-resistant hamster cells (1974), J. Biol. Chem., 249, 1390-1397.
[Jarabak 1971] Jarabak, J.; Bachur, N.R. A soluble dihydrofolate reductase from human placenta: purification and properties (1971), Arch. Biochem. Biophys., 142, 417-425.
[Fan 1980] Fan, C.C.; Vitols, K.S.; Huennekens, F.M. Inhibition of dihydrofolate reductase by methotrexate: a new look at an old problem (1980), Adv. Enzyme Regul., 18, 41-52.
[Peterson 1975] Peterson, D.L.; Gleisner, J.M.; Blakley, R.L. Bovine liver dihydrofolate reductase: purification and properties of the enzyme (1975), Biochemistry, 14, 5261-5267.
[Haber 1981] Haber, D.A.; Beverley, S.M.; Kiely, M.L.; Schimke, R.T. Properties of an altered dihydrofolate reductase encoded by amplified genes in cultured mouse fibroblasts (1981), J. Biol. Chem., 256, 9501-9510.
[Johnson 1982] Johnson, S.J.; Gupta, S.V.; Stevenson, K.J.; Freisheim, J.H. Purification and characterization of dihydrofolate reductase from Walker 256 carcinosarcoma (1982), Can. J. Biochem., 60, 1132-1142.
[Kaufman 1966] Kaufman, B.T.; Gardiner, R.C. Studies on dihydrofolic reductase. I. Purification and properties of dihydrofolic reductase from chicken liver (1966), J. Biol. Chem., 241, 1319-1328.
[Delves 1993] Delves, C.J.; Ballantine, S.P.; Tansik, R.L.; Baccanari, D.P.; Stammers, D.K. Refolding of recombinant Pneumocystis carinii dihydrofolate reductase and characterization of the enzyme (1993), Protein Expr. Purif., 4, 16-23.
[Rao 1999] Rao, K.N.; Venkatachalam, S.R. Dihydrofolate reductase and cell growth activity inhibition by the beta-carboline-benzoquinolizidine plant alkaloid deoxytubulosine from Alangium lamarckii: its potential as an antimicrobial and anticancer agent (1999), Bioorg. Med. Chem., 7, 1105-1110.
[Rao 2000] Rao, K.N. Purification and characterization of dihydrofolate reductase from Lactobacillus leichmannii (2000), Indian J. Biochem. Biophys., 37, 121-129.
[Sirawaraporn 1997] Sirawaraporn, W.; Yongkiettrakul, S.; Sirawaraporn, R.; Yuthavong, Y.; Santi, D.V. Plasmodium falciparum: asparagine mutant at residue 108 of dihydrofolate reductase is an optimal antifolate-resistant single mutant (1997), Exp. Parasitol., 87, 245-252.
[Cinquina 2000] Cinquina, C.C.; Grogan, E.; Sun, R.; Lin, S.F.; Beardsley, G.P.; Miller, G. Dihydrofolate reductase from Kaposi's sarcoma-associated herpesvirus (2000), Virology, 268, 201-217.
[Tahar 2001] Tahar, R.; de Pecoulas, P.E.; Basco, L.K.; Chiadmi, M.; Mazabraud, A. Kinetic properties of dihydrofolate reductase from wild-type and mutant Plasmodium vivax expressed in Escherichia coli (2001), Mol. Biochem. Parasitol., 113, 241-249.
[Wilquet 1998] Wilquet, V.; Gaspar, J.A.; van de Lande, M.; van de Casteele, M.; Legrain, C.; Meiering, E.M.; Glansdorff, N. Purification and characterization of recombinant Thermotoga maritima dihydrofolate reductase (1998), Eur. J. Biochem., 255, 628-637.
[Zolli-Juran 2003] Zolli-Juran, M.; Cechetto, J.D.; Hartlen, R.; Daigle, D.M.; Brown, E.D. High throughput screening identifies novel inhibitors of Escherichia coli dihydrofolate reductase that are competitive with dihydrofolate (2003), Bioorg. Med. Chem. Lett., 13, 2493-2496.
[Joska 2006] Joska, T.M.; Anderson, A.C. Structure-activity relationships of Bacillus cereus and Bacillus anthracis dihydrofolate reductase: toward the identification of new potent drug leads (2006), Antimicrob. Agents Chemother., 50, 3435-3443.
[Argyrou 2006] Argyrou, A.; Vetting, M.W.; Aladegbami, B.; Blanchard, J.S. Mycobacterium tuberculosis dihydrofolate reductase is a target for isoniazid (2006), Nat. Struct. Mol. Biol., 13, 408-413.
[Kongsaeree 2005] Kongsaeree, P.; Khongsuk, P.; Leartsakulpanich, U.; Chitnumsub, P.; Tarnchompoo, B.; Walkinshaw, M.D.; Yuthavong, Y. Crystal structure of dihydrofolate reductase from Plasmodium vivax: pyrimethamine displacement linked with mutation-induced resistance (2005), Proc. Natl. Acad. Sci. USA, 102, 13046-13051.
[Japrung 2005] Japrung, D.; Chusacultanachai, S.; Yuvaniyama, J.; Wilairat, P.; Yuthavong, Y. A simple dual selection for functionally active mutants of Plasmodium falciparum dihydrofolate reductase with improved solubility (2005), Protein Eng. Des. Sel., 18, 457-464.
[Tanomsing 2007] Tanomsing, N.; Imwong, M.; Pukrittayakamee, S.; Chotivanich, K.; Looareesuwan, S.; Mayxay, M.; Dolecek, C.; Hien, T.T.; do Rosario, V.E.; Arez, A.P.; Michon, P.; Snounou, G.; White, N.J.; Day, N.P. Genetic analysis of the dihydrofolate reductase-thymidylate synthase gene from geographically diverse isolates of Plasmodium malariae (2007), Antimicrob. Agents Chemother., 51, 3523-3530.
[Shibasaki 2008] Shibasaki, S.; Sakata, K.; Ishii, J.; Kondo, A.; Ueda, M. Development of a yeast protein fragment complementation assay (PCA) system using dihydrofolate reductase (DHFR) with specific additives (2008), Appl. Microbiol. Biotechnol., 80, 735-743.
[Kao 2008] Kao, T.T.; Wang, K.C.; Chang, W.N.; Lin, C.Y.; Chen, B.H.; Wu, H.L.; Shi, G.Y.; Tsai, J.N.; Fu, T.F. Characterization and comparative studies of zebrafish and human recombinant dihydrofolate reductases-inhibition by folic acid and polyphenols (2008), Drug Metab. Dispos., 36, 508-516.
[Kamchonwongpaisan 2007] Kamchonwongpaisan, S.; Vanichtanankul, J.; Taweechai, S.; Chitnumsub, P.; Yuthavong, Y. The role of tryptophan-48 in catalysis and binding of inhibitors of Plasmodium falciparum dihydrofolate reductase (2007), Int. J. Parasitol., 37, 787-793.
[ONeil 2007] ONeil, M.T.; Korsinczky, M.L.; Gresty, K.J.; Auliff, A.; Cheng, Q. A novel Plasmodium falciparum expression system for assessing antifolate resistance caused by mutant P. vivax dihydrofolate reductase-thymidylate synthase (2007), J. Infect. Dis., 196, 467-474.
[Spina 2008] Spina, M.; Cuccioloni, M.; Mozzicafreddo, M.; Montecchia, F.; Pucciarelli, S.; Eleuteri, A.M.; Fioretti, E.; Angeletti, M. Mechanism of inhibition of wt-dihydrofolate reductase from E. coli by tea epigallocatechin-gallate (2008), Proteins, 72, 240-251.
[Schormann 2008] Schormann, N.; Senkovich, O.; Walker, K.; Wright, D.L.; Anderson, A.C.; Rosowsky, A.; Ananthan, S.; Shinkre, B.; Velu, S.; Chattopadhyay, D. Structure-based approach to pharmacophore identification, in silico screening, and three-dimensional quantitative structure-activity relationship studies for inhibitors of Trypanosoma cruzi dihydrofolate reductase function (2008), Proteins, 73, 889-901.
[Oefner 2009] Oefner, C.; Parisi, S.; Schulz, H.; Lociuro, S.; Dale, G.E. Inhibitory properties and X-ray crystallographic study of the binding of AR-101, AR-102 and iclaprim in ternary complexes with NADPH and dihydrofolate reductase from Staphylococcus aureus (2009), Acta Crystallogr. Sect. D, 65, 751-757.
[Bowker 2009] Bowker, K.E.; Caspers, P.; Gaucher, B.; MacGowan, A.P. In vitro activities of three new dihydrofolate reductase inhibitors against clinical isolates of Gram-positive bacteria (2009), Antimicrob. Agents Chemother., 53, 4949-4952.
[Liu 2009] Liu, J.; Bolstad, D.B.; Smith, A.E.; Priestley, N.D.; Wright, D.L.; Anderson, A.C. Probing the active site of Candida glabrata dihydrofolate reductase with high resolution crystal structures and the synthesis of new inhibitors (2009), Chem. Biol. Drug Des., 73, 62-74.
[Adane 2009] Adane, L.; Patel, D.S.; Bharatam, P.V. Shape- and chemical feature-based 3D-pharmacophore model generation and virtual screening: identification of potential leads for P. falciparum DHFR enzyme inhibition (2009), Chem. Biol. Drug Des., 75, 115-126.
[Adane 2008] Adane, L.; Bharatam, P.V. Modelling and informatics in the analysis of P. falciparum DHFR enzyme inhibitors (2008), Curr. Med. Chem., 15, 1552-1569.
[Banjanac 2009] Banjanac, M.; Tatic, I.; Ivezic, Z.; Tomic, S.; Dumic, J. Pyrimido-pyrimidines: A novel class of dihydrofolate reductase inhibitors (2009), Food Technol. Biotechnol., 47, 236-245.
[Bolstad 2008] Bolstad, D.B.; Bolstad, E.S.; Frey, K.M.; Wright, D.L.; Anderson, A.C. Structure-based approach to the development of potent and selective inhibitors of dihydrofolate reductase from Cryptosporidium (2008), J. Med. Chem., 51, 6839-6852.
[Frey 2009] Frey, K.M.; Liu, J.; Lombardo, M.N.; Bolstad, D.B.; Wright, D.L.; Anderson, A.C. Crystal structures of wild-type and mutant methicillin-resistant Staphylococcus aureus dihydrofolate reductase reveal an alternate conformation of NADPH that may be linked to trimethoprim resistance (2009), J. Mol. Biol., 387, 1298-1308.
[Kumar 2010] Kumar, M.; Vijayakrishnan, R.; Subba Rao, G. In silico structure-based design of a novel class of potent and selective small peptide inhibitor of Mycobacterium tuberculosis dihydrofolate reductase, a potential target for anti-TB drug discovery (2010), Mol. Divers., 14, 5955-60.
[Sanchez-del-Campo 2009] Sanchez-del-Campo, L.; Tarraga, A.; Montenegro, M.F.; Cabezas-Herrera, J.; Rodriguez-Lopez, J.N. Melanoma activation of 3-o-(3,4,5-trimethoxybenzoyl)-(-)-epicatechin to a potent irreversible inhibitor of dihydrofolate reductase (2009), Mol. Pharm., 6, 883-894.
[Chazarra 2010] Chazarra, S.; Aznar-Cervantes, S.; Sanchez-del-Campo, L.; Cabezas-Herrera, J.; Xiaofeng, W.; Cenis, J.L.; Rodriguez-Lopez, J.N. Purification and kinetic properties of human recombinant dihydrofolate reductase produced in Bombyx mori chrysalides (2010), Appl. Biochem. Biotechnol., 162, 1834-1846.
[Schormann 2010] Schormann, N.; Velu, S.E.; Murugesan, S.; Senkovich, O.; Walker, K.; Chenna, B.C.; Shinkre, B.; Desai, A.; Chattopadhyay, D. Synthesis and characterization of potent inhibitors of Trypanosoma cruzi dihydrofolate reductase (2010), Bioorg. Med. Chem., 18, 4056-4066.
[Kao 2010] Kao, T.T.; Tu, H.C.; Chang, W.N.; Chen, B.H.; Shi, Y.Y.; Chang, T.C.; Fu, T.F. Grape seed extract inhibits the growth and pathogenicity of Staphylococcus aureus by interfering with dihydrofolate reductase activity and folate-mediated one-carbon metabolism (2010), Int. J. Food Microbiol., 141, 17-27.
[Vanichtanankul 2011] Vanichtanankul, J.; Taweechai, S.; Yuvaniyama, J.; Vilaivan, T.; Chitnumsub, P.; Kamchonwongpaisan, S.; Yuthavong, Y. Trypanosomal dihydrofolate reductase reveals natural antifolate resistance (2011), ACS Chem. Biol., 6, 905-911.
[Paulsen 2013] Paulsen, J.L.; Viswanathan, K.; Wright, D.L.; Anderson, A.C. Structural analysis of the active sites of dihydrofolate reductase from two species of Candida uncovers ligand-induced conformational changes shared among species (2013), Bioorg. Med. Chem. Lett., 23, 1279-1284.
[Beierlein 2010] Beierlein, J.M.; Karri, N.G.; Anderson, A.C. Targeted mutations of Bacillus anthracis dihydrofolate reductase condense complex structure-activity relationships (2010), J. Med. Chem., 53, 7327-7336.
[Serrao 2017] Serrao, V.; Romanello, L.; Cassago, A.; de Souza, J.; Cheleski, J.; DeMarco, R.; Brandao-Neto, J.; Pereira, H. Structure and kinetics assays of recombinant Schistosoma mansoni dihydrofolate reductase (2017), Acta Trop., 170, 190-196 .
[Cody 2013] Cody, V.; Pace, J.; Queener, S.; Adair, O.; Gangjee, A. Kinetic and structural analysis for potent antifolate inhibition of Pneumocystis jirovecii, Pneumocystis carinii, and human dihydrofolate reductases and their active-site variants (2013), Antimicrob. Agents Chemother., 57, 2669-2677 .
[Lamb 2014] Lamb, K.M.; Lombardo, M.N.; Alverson, J.; Priestley, N.D.; Wright, D.L.; Anderson, A.C. Crystal structures of Klebsiella pneumoniae dihydrofolate reductase bound to propargyl-linked antifolates reveal features for potency and selectivity (2014), Antimicrob. Agents Chemother., 58, 7484-7491 .
[Osorio 2013] Osorio, E.; Aguilera, C.; Naranjo, N.; Mari­n, M.; Muskus, C. Biochemical characterization of the bifunctional enzyme dihydrofolate reductase-thymidylate synthase from Leishmania (Viannia) and its evaluation as a drug target (2013), Biomedica, 33, 393-401 .
[Kumar 2014] Kumar, V.P.; Cisneros, J.A.; Frey, K.M.; Castellanos-Gonzalez, A.; Wang, Y.; Gangjee, A.; White, A.C.; Jorgensen, W.L.; Anderson, K.S. Structural studies provide clues for analog design of specific inhibitors of Cryptosporidium hominis thymidylate synthase-dihydrofolate reductase (2014), Bioorg. Med. Chem. Lett., 24, 4158-4161 .
[Srinivasan 2015a] Srinivasan, B.; Tonddast-Navaei, S.; Skolnick, J. Ligand binding studies, preliminary structure-activity relationship and detailed mechanistic characterization of 1-phenyl-6,6-dimethyl-1,3,5-triazine-2,4-diamine derivatives as inhibitors of Escherichia coli dihydrofolate reductase (2015), Eur. J. Med. Chem., 103, 600-614 .
[Srinivasan 2015b] Srinivasan, B.; Skolnick, J. Insights into the slow-onset tight-binding inhibition of Escherichia coli dihydrofolate reductase detailed mechanistic characterization of pyrrolo [3,2-f] quinazoline-1,3-diamine and its derivatives as novel tight-binding inhibitors (2015), FEBS J., 282, 1922-1938 .
[Garro Martinez 2017] Garro Martinez, J.; Andrada, M.; Vega-Hissi, E.; Garibotto, F.; Nogueras, M.; Rodri­guez, R.; Cobo, J.; Enriz, R.; Estrada, M. Dihydrofolate reductase inhibitors a quantitative structure-activity relationship study using 2D-QSAR and 3D-QSAR methods (2017), Med. Chem. Res., 26, 247-261 .
[Lim 2014] Lim, S.I.; Mizuta, Y.; Takasu, A.; Kim, Y.H.; Kwon, I. Site-specific bioconjugation of a murine dihydrofolate reductase enzyme by copper(I)-catalyzed azide-alkyne cycloaddition with retained activity (2014), PLoS ONE, 9, e98403 .
[Perez-Abraham 2016] Perez-Abraham, R.; Sanchez, K.; Alfonso, M.; Gubler, U.; Siekierka, J.; Goodey, N. Expression, purification and enzymatic characterization of Brugia malayi dihydrofolate reductase (2016), Protein Expr. Purif., 128, 81-85 .
[Kaur 2020] Kaur, S.; Bhattacharyya, R.; Banerjee, D. Hydrochlorothiazide and indapamide bind the NADPH binding site of bacterial dihydrofolate reductase results of an in-silico study and their implications (2020), In Silico Pharmacol., 8, 005 .
[Ittarat 2018] Ittarat, W.; Pornthanakasem, W.; Mungthin, M.; Suwandittakul, N.; Leelayoova, S.; Tarnchompoo, B.; Yuthavong, Y.; Kongkasuriyachai, D.; Leartsakulpanich, U. Characterization of Plasmodium knowlesi dihydrofolate reductase-thymidylate synthase and sensitivity to antifolates (2018), Parasitol. Int., 67, 787-792 .
[Tassone 2021] Tassone, G.; Landi, G.; Linciano, P.; Francesconi, V.; Tonelli, M.; Tagliazucchi, L.; Costi, M.P.; Mangani, S.; Pozzi, C. Evidence of pyrimethamine and cycloguanil analogues as dual inhibitors of Trypanosoma brucei pteridine reductase and dihydrofolate reductase (2021), Pharmaceuticals, 14, 636 .
[Tobias 2018] Tobias, A.M.; Toska, D.; Lange, K.; Eck, T.; Bhat, R.; Janson, C.A.; Rotella, D.P.; Gubler, U.; Goodey, N.M. Expression, purification, and inhibition profile of dihydrofolate reductase from the filarial nematode Wuchereria bancrofti (2018), PLoS ONE, 13, e0197173 .